ModelSEED model template for human. Each reaction is followed by the functional roles that bring it into a model.

S-Adenosyl-L-methionine + Anthranilate <=> S-Adenosyl-homocysteine + H+ + N-Methylanthranilate (rxn00725; conditional)
ATP + CoA + N-Methylanthranilate <=> PPi + AMP + N-Methylanthraniloyl-CoA (rxn05125; conditional)
3 H+ + 3 Malonyl-CoA + N-Methylanthraniloyl-CoA <=> H2O + 4 CoA + 3 CO2 + 1,3-Dihydroxy-N-methylacridone (rxn05016; conditional)

The pathway above is Acridone alkaloid biosynthesis.